regulation of ion channels
Organism: Homo sapiens
Source: GO Intercell, mainclass

Members (51):
- ACTN2, AMBP, ANK3, CABP1, CABP4, CACNG2, CACNG4, CALM1, CAV3, CFTR, CHP1, CRISP1, DLG1, FGF12, FLNA, FXYD2, FXYD3, GLRX, GPD1L, GPLD1, GSTM2, KCNB1, KCNE1, KCNE2, KCNG2, LAMP1, LAMP2, LRRC26, NEDD4, NEDD4L, NHERF1, NPY, NRXN1, OXSR1, PACSIN3, PCSK9, PHPT1, PRKACA, PRKCB, RACK1, SCN1B, SNF8, SRI, STOM, STX1A, STX7, VAMP8, VTI1B, WWP2, YWHAE
- YWHAH